Text mining of the figure suggests these Homo sapiens genes: SEC11A, SSR1, EIF3G, RPS14, ETF1, RPS5, SEC61B, RPLP0, RPS27A, RPL26L1, RPS3, RPL27, RPL9, EIF1AY, RPS15A, RPS19, EEF1A1, RPL36AL, MRPS10, SNU13, RPS9, MRPL11

Caption: GO enrichment of the highest score sub-modules. Round nodes represent the upregulated genes; quadrilateral nodes represent down-regulated genes and the lines represent the interactions between the two nodes. White nodes represent these genes that are not significantly enriched in the pathway; the different colors are marked as specific GO classifications, blue: gene expression; purple: cellular macromolecule bio synthetic process; red: macromolecule biosynthetic process; rose red: translation and orange: translational elongation. GO: gene ontology (refer online version for color figure).
Paper: Investigation of mechanisms of mesenchymal stem cells for treatment of diabetic nephropathy via construction of a miRNA-TF-mRNA network. Hailing Yang, et al. Ren Fail. 2018;40(1):136-145. PMC6014302, F4
Pathway figure: GO enrichment of the highest score sub-modules
